MetaCyc pathway: tetrathionate oxidation

1 reaction in ModelSEED biochemistry, ordered through shared intermediates.

1. rxn21157 | RXN-10852.c | H2O + Tetrathionate => Sulfate + H+ + S + H2S2O3

Classes: Aerobic Respiration; ; Sulfur Compound Metabolism; Inorganic Nutrient Metabolism; Generation of Precursor Metabolite and Energy; Degradation/Utilization/Assimilation